EPB41L1
Organism: Homo sapiens
Identifier: Q9H4G0
Protein name: Band 4.1-like protein 1

Regulation collected from pathway and interaction resources:
- Signalling regulators without a cited paper, each acts on EPB41L1: CADM3 [CellChatDB, CellPhoneDB]
- Signalling regulators without a cited paper, each activates EPB41L1: NGF, NTRK1 [Wang]
- Binding partners, no direction known: AGAP2 [HPRD, Lit-BM-17, Wang; PMID 11136977]; DRD2 [HPRD, Lit-BM-17; PMID 12181426]; DRD3 [HPRD, Lit-BM-17; PMID 12181426]; ITPR1 [HPRD, Lit-BM-17; PMID 12444087, 12676536]; NUMA1 [HPRD, Lit-BM-17; PMID 10594058]; STARD13 [HPRD, InnateDB; PMID 14697242]

Intercellular roles and location: intracellular, intracellular intercellular related, receptor